An enzyme

[Reaction]
UDP-alpha-D-galactose + sn-glycerol 3-phosphate = UDP + 1-O-alpha-D-galactosyl-sn-glycerol 3-phosphate

[Reactions in KEGG]
UDP-alpha-D-galactose + sn-Glycerol 3-phosphate <=> UDP + alpha-D-Galactosyl-(1,1')-sn-glycerol 3-phosphate (R00854)

[Substrates]
UDP-alpha-D-galactose; sn-glycerol 3-phosphate

[Products]
UDP; 1-O-alpha-D-galactosyl-sn-glycerol 3-phosphate

The enzyme described above: sn-glycerol-3-phosphate 1-galactosyltransferase
EC 2.4.1.96
Class: Transferases > Glycosyltransferases > Hexosyltransferases
Systematic name: UDP-alpha-D-galactose:sn-glycerol-3-phosphate 1-alpha-D-galactosyltransferase
Also called: isofloridoside-phosphate synthase; UDP-Gal:sn-glycero-3-phosphoric acid 1-alpha-galactosyl-transferase; UDPgalactose:sn-glycerol-3-phosphate alpha-D-galactosyltransferase; uridine diphosphogalactose-glycerol phosphate galactosyltransferase; glycerol 3-phosphate 1alpha-galactosyltransferase; UDP-galactose:sn-glycerol-3-phosphate 1-alpha-D-galactosyltransferase

[Comment]
The product is hydrolysed by a phosphatase to isofloridoside, which is involved in osmoregulation (cf. EC 2.4.1.137 sn-glycerol-3-phosphate 2-alpha-galactosyltransferase).

[History]
EC 2.4.1.96 created 1978

[References]
Kauss H and Quader H. In Vitro Activation of a Galactosyl Transferase Involved in the Osmotic Regulation of Ochromonas. Plant Physiol 58:295-298 (1976) PMID:16659666
Kauss H and Schobert B. First demonstration of UDP-GAL: sn-glycero-3-phosphoric acid 1-alpha-galactosyl-transferase and its possible role in osmoregulation. FEBS Lett 19:131-135 (1971) PMID:11946194
